Pathway: L-tryptophan biosynthesis
Organism: Shigella flexneri

Class: Amino-acid biosynthesis

Sub-pathway: L-tryptophan from chorismate
Step 5 of 5: Tryptophan synthase alpha chain, gene trpA (SF1263), UniProt P0A878, EC 4.2.1.20
  (1S,2R)-1-C-(indol-3-yl)glycerol 3-phosphate + L-serine = D-glyceraldehyde 3-phosphate + L-tryptophan + H2O [RHEA:10532]
  Evidence for the pathway: by sequence model
Step 5 of 5: Tryptophan synthase beta chain, gene trpB (SF1264), UniProt P0A880, EC 4.2.1.20
  (1S,2R)-1-C-(indol-3-yl)glycerol 3-phosphate + L-serine = D-glyceraldehyde 3-phosphate + L-tryptophan + H2O [RHEA:10532]
  Cofactors: pyridoxal 5'-phosphate
  Function: The beta subunit is responsible for the synthesis of L-tryptophan from indole and L-serine.
